MNXR206776: reaction in the MetaNetX namespace

Reaction: Potato rhamnogalacturonan I, MW assumed ~200000, 62 galur, 20 rmn, 12 gal, 3 arab-L, 1 xyl-D (www.megazyme.com, PMID: 16661590) [side 1] = Potato rhamnogalacturonan I, MW assumed ~200000, 62 galur, 20 rmn, 12 gal, 3 arab-L, 1 xyl-D (www.megazyme.com, PMID: 16661590) [side 2]
Mass and charge balanced. Transport between compartments.

The same reaction in each source database:
- VMH RHAMNOGALURItex: Potato rhamnogalacturonan I, MW assumed ~200000, 62 galur, 20 rmn, 12 gal, 3 arab-L, 1 xyl-D (www.megazyme.com, PMID: 16661590) [extracellular] => Potato rhamnogalacturonan I, MW assumed ~200000, 62 galur, 20 rmn, 12 gal, 3 arab-L, 1 xyl-D (www.megazyme.com, PMID: 16661590) [periplasm]
